Relations of Homo sapiens HNRNPA2B1 in PhosphoSitePlus, through Pathway Commons

HNRNPA2B1 has its phosphorylation controlled by CHEK1 [PMID 21851590, 23186163, 23312004, 24719451, 25814448, 27251275]; MAP3K7 [PMID 17287340, 23186163, 23312004, 27251275, 27482120].